Triglycerides (part 2 of 4)
Mus musculus, Comparative Toxicogenomics Database, MeSH D014280

- [morin results in decreased T-helper 17 cell lineage commitment] which results in decreased abundance of Triglycerides, in T-Lymphocytes, Cells, Cultured (PMID 36121554)
- [[Coconut Oil results in increased abundance of Fatty Acids] which results in increased triglyceride biosynthetic process] which results in increased abundance of Triglycerides, in Plasma (PMID 31672515)
- [Dietary Fats results in increased triglyceride biosynthetic process] which results in increased abundance of Triglycerides, in Serum (PMID 31747621)
- [[Dietary Sugars co-treated with Dietary Fats co-treated with Streptozocin] results in increased triglyceride biosynthetic process] which results in increased abundance of Triglycerides, in Serum (PMID 31743741)
- [Fructose results in increased triglyceride biosynthetic process] which results in increased abundance of Triglycerides, in Plasma (PMID 31672515)
- Metformin inhibits the reaction [[[Dietary Sugars co-treated with Dietary Fats co-treated with Streptozocin] results in increased triglyceride biosynthetic process] which results in increased abundance of Triglycerides], in Serum (PMID 31743741)
- [[NR1H4 protein affects the susceptibility to Taurine] which affects triglyceride biosynthetic process] which affects the abundance of Triglycerides, in Liver (PMID 32062620)
- [[NR1H4 protein affects the susceptibility to Taurine] which affects triglyceride biosynthetic process] which affects the abundance of Triglycerides, in Serum (PMID 32062620)
- perilla seed oil inhibits the reaction [[[Dietary Sugars co-treated with Dietary Fats co-treated with Streptozocin] results in increased triglyceride biosynthetic process] which results in increased abundance of Triglycerides], in Serum (PMID 31743741)
- [2,2',4,4'-tetrabromodiphenyl ether results in decreased triglyceride homeostasis] which results in increased abundance of Triglycerides, in Blood (PMID 29264491)
- 2,3,5-trichloro-6-phenyl-(1,4)benzoquinone promotes the reaction [[malondialdehyde-low density lipoprotein, human results in decreased triglyceride homeostasis] which results in increased abundance of Triglycerides], in RAW 264.7 Cells (PMID 32434321)
- 3-(4-(4-(3-methyl-1-phenyl-1H-pyrazol-5-yl)piperazin-1-yl)pyrrolidin-2-ylcarbonyl)thiazolidine inhibits the reaction [[Dietary Fats results in decreased triglyceride homeostasis] which results in increased abundance of Triglycerides], in Plasma (PMID 32639145)
- 5-(3-methoxy-5-(4-methoxystyryl)phenoxy)-2,2-dimethylpentanoic acid analog inhibits the reaction [[Dietary Fats results in decreased triglyceride homeostasis] which results in increased abundance of Triglycerides], in Liver (PMID 30745416)
- 5-(3-methoxy-5-(4-methoxystyryl)phenoxy)-2,2-dimethylpentanoic acid analog inhibits the reaction [[Dietary Fats results in decreased triglyceride homeostasis] which results in increased abundance of Triglycerides], in Serum (PMID 30745416)
- 5-(3-methoxy-5-(4-methoxystyryl)phenoxy)-2,2-dimethylpentanoic acid analog inhibits the reaction [[[Methionine deficiency co-treated with Choline deficiency] results in decreased triglyceride homeostasis] which results in increased abundance of Triglycerides], in Liver (PMID 30745416)
- [7,14-dihydroxydocosa-4,8,10,12,16,19-hexaenoic acid affects triglyceride homeostasis] which results in decreased abundance of Triglycerides, in Serum (PMID 29414781)
- acanthoic acid inhibits the reaction [[Dietary Fats results in decreased triglyceride homeostasis] which results in increased abundance of Triglycerides], in Liver (PMID 31421115)
- acanthoic acid inhibits the reaction [[Dietary Fats results in decreased triglyceride homeostasis] which results in increased abundance of Triglycerides], in Serum (PMID 31421115)
- acanthoic acid inhibits the reaction [[Ethanol results in decreased triglyceride homeostasis] which results in increased abundance of Triglycerides], in Serum (PMID 28964808)
- acanthoic acid inhibits the reaction [[Ethanol results in decreased triglyceride homeostasis] which results in increased abundance of Triglycerides], in Liver (PMID 28964808)
- ANGPTL4 gene mutant form inhibits the reaction [[Dexamethasone results in decreased triglyceride homeostasis] which results in increased abundance of Triglycerides], in Liver (PMID 31053639)
- ANGPTL4 gene mutant form inhibits the reaction [[Dexamethasone results in decreased triglyceride homeostasis] which results in increased abundance of Triglycerides], in Plasma (PMID 31053639)
- Anticholesteremic Agents inhibits the reaction [[[Dietary Fats co-treated with Dietary Sucrose] results in decreased triglyceride homeostasis] which results in increased abundance of Triglycerides], in Liver (PMID 28275691)
- Atorvastatin inhibits the reaction [[Dietary Fats affects triglyceride homeostasis] which results in increased abundance of Triglycerides], in Plasma (PMID 28554169)
- Atorvastatin inhibits the reaction [[Dietary Fats affects triglyceride homeostasis] which results in increased abundance of Triglycerides], in Liver (PMID 28554169)
- Bezafibrate inhibits the reaction [[Dietary Fats affects triglyceride homeostasis] which results in increased abundance of Triglycerides], in Plasma (PMID 28554169)
- Bezafibrate inhibits the reaction [[Dietary Fats affects triglyceride homeostasis] which results in increased abundance of Triglycerides], in Liver (PMID 28554169)
- Bezafibrate inhibits the reaction [[Dietary Fats affects triglyceride homeostasis] which results in increased abundance of Triglycerides], in Muscle, Skeletal (PMID 28554169)
- [bisphenol A affects triglyceride homeostasis] which results in decreased abundance of Triglycerides, in Serum (PMID 35341816)
- [bisphenol A affects triglyceride homeostasis] which results in increased abundance of Triglycerides, in 3T3-L1 Cells (PMID 35341816)
- [bisphenol A results in decreased triglyceride homeostasis] which results in increased abundance of Triglycerides, in Serum (PMID 27502578, 32540565)
- [bisphenol A results in decreased triglyceride homeostasis] which results in increased abundance of Triglycerides, in Liver (PMID 32540565)
- Butyric Acid inhibits the reaction [[[Permethrin co-treated with Pyridostigmine Bromide co-treated with Corticosterone] results in decreased triglyceride homeostasis] which results in increased abundance of Triglycerides], in Serum (PMID 29751049)
- Cannabidiol analog inhibits the reaction [[Dietary Fats results in decreased triglyceride homeostasis] which results in increased abundance of Triglycerides], in Plasma (PMID 30382123)
- Cannabidiol inhibits the reaction [[Ethanol results in decreased triglyceride homeostasis] which results in increased abundance of Triglycerides], in Liver (PMID 28935932)
- capsazepine inhibits the reaction [[Olanzapine results in decreased triglyceride homeostasis] which results in increased abundance of Triglycerides], in Serum (PMID 32652086)
- [Carbon Tetrachloride results in decreased triglyceride homeostasis] which results in increased abundance of Triglycerides, in Blood (PMID 29250925)
- carnosol inhibits the reaction [[Dietary Fats results in decreased triglyceride homeostasis] which results in increased abundance of Triglycerides], in Serum (PMID 34678374)
- caryophyllene inhibits the reaction [[[Lipopolysaccharides co-treated with Dietary Fats] results in decreased triglyceride homeostasis] which results in increased abundance of Triglycerides], in Serum (PMID 28624443)
- CCN1 protein inhibits the reaction [pterostilbene inhibits the reaction [[Ethanol results in decreased triglyceride homeostasis] which results in increased abundance of Triglycerides]], in Liver (PMID 34405320)
- CD36 protein promotes the reaction [2,3,5-trichloro-6-phenyl-(1,4)benzoquinone promotes the reaction [[malondialdehyde-low density lipoprotein, human results in decreased triglyceride homeostasis] which results in increased abundance of Triglycerides]], in RAW 264.7 Cells (PMID 32434321)
- CD36 protein promotes the reaction [[malondialdehyde-low density lipoprotein, human results in decreased triglyceride homeostasis] which results in increased abundance of Triglycerides], in RAW 264.7 Cells (PMID 32434321)
- [Chlorpyrifos results in decreased triglyceride homeostasis] which results in increased abundance of Triglycerides, in Serum (PMID 29097212)
- [[Cholesterol, Dietary co-treated with Sodium Cholate] results in decreased triglyceride homeostasis] which results in increased abundance of Triglycerides, in Liver (PMID 27394961)
- [[Cholesterol, Dietary co-treated with Sodium Cholate] results in decreased triglyceride homeostasis] which results in increased abundance of Triglycerides, in Serum (PMID 27394961)
- [[Choline deficiency co-treated with Amino Acids co-treated with Dietary Fats] results in decreased triglyceride homeostasis] which results in decreased abundance of Triglycerides, in Serum (PMID 32579995)
- [Cisplatin results in decreased triglyceride homeostasis] which results in increased abundance of Triglycerides, in Serum (PMID 35367536)
- cucurbitacin B inhibits the reaction [[Carbon Tetrachloride results in decreased triglyceride homeostasis] which results in increased abundance of Triglycerides], in Blood (PMID 29250925)
- [decabromobiphenyl ether results in decreased triglyceride homeostasis] which results in increased abundance of Triglycerides, in Serum (PMID 30743236)
- [Dexamethasone results in decreased triglyceride homeostasis] which results in increased abundance of Triglycerides, in Liver (PMID 31053639)
- [Dexamethasone results in decreased triglyceride homeostasis] which results in increased abundance of Triglycerides, in Plasma (PMID 31053639)
- diallyl disulfide inhibits the reaction [[[Ethanol co-treated with Lipopolysaccharides] results in decreased triglyceride homeostasis] which results in increased abundance of Triglycerides], in Hepatocytes, Cell Line (PMID 35526736)
- diallyl disulfide inhibits the reaction [[Ethanol results in decreased triglyceride homeostasis] which results in increased abundance of Triglycerides], in Liver (PMID 35526736)
- diallyl disulfide inhibits the reaction [[Ethanol results in decreased triglyceride homeostasis] which results in increased abundance of Triglycerides], in Serum (PMID 35526736)
- [Dietary Fats affects triglyceride homeostasis] which results in increased abundance of Triglycerides, in Plasma (PMID 28554169)
- [Dietary Fats affects triglyceride homeostasis] which results in increased abundance of Triglycerides, in Liver (PMID 28554169)
- [Dietary Fats affects triglyceride homeostasis] which results in increased abundance of Triglycerides, in Muscle, Skeletal (PMID 28554169)
- [[Dietary Fats co-treated with Choline deficiency] results in decreased triglyceride homeostasis] which results in decreased abundance of Triglycerides, in Serum (PMID 29246445)
- [[Dietary Fats co-treated with Choline deficiency] results in decreased triglyceride homeostasis] which results in increased abundance of Triglycerides, in Liver (PMID 29246445)
- [[Dietary Fats co-treated with Dietary Sucrose] results in decreased triglyceride homeostasis] which results in increased abundance of Triglycerides, in Liver (PMID 28275691)
- [[Dietary Fats co-treated with Streptozocin] results in decreased triglyceride homeostasis] which results in increased abundance of Triglycerides, in Blood (PMID 29382564)
- [[Dietary Fats co-treated with Streptozocin] results in decreased triglyceride homeostasis] which results in increased abundance of Triglycerides, in Plasma (PMID 29988851, 33812996)
- [[Dietary Fats co-treated with Streptozocin] results in decreased triglyceride homeostasis] which results in increased abundance of Triglycerides, in Kidney (PMID 29988851)
- [[Dietary Fats co-treated with Streptozocin] results in decreased triglyceride homeostasis] which results in increased abundance of Triglycerides, in Liver (PMID 33812996)
- [Dietary Fats results in decreased triglyceride homeostasis] which results in increased abundance of Triglycerides, in Liver (PMID 28673684, 29097212, 29935250)
- [Dietary Fats results in decreased triglyceride homeostasis] which results in increased abundance of Triglycerides, in Serum (PMID 29097212, 29935250, 30745416)
- [Dietary Fats results in decreased triglyceride homeostasis] which results in increased abundance of Triglycerides, in Plasma (PMID 30382123, 30713255, 32639145)
- [Dietary Fats results in decreased triglyceride homeostasis] which results in increased abundance of Triglycerides, in Blood (PMID 29382564)
- [Dietary Fats results in decreased triglyceride homeostasis] which results in increased abundance of Triglycerides, in Kidney (PMID 29988851)
- [Estrogens deficiency results in decreased triglyceride homeostasis] which results in increased abundance of Triglycerides, in Plasma (PMID 30453296)
- [Ethanol affects triglyceride homeostasis] which results in increased abundance of Triglycerides, in Liver, Cell Line (PMID 36535314)
- [[Ethanol co-treated with Lipopolysaccharides] results in decreased triglyceride homeostasis] which results in increased abundance of Triglycerides, in Hepatocytes, Cell Line (PMID 35526736)
- [Ethanol results in decreased triglyceride homeostasis] which results in increased abundance of Triglycerides, in Serum (PMID 27688165, 28964808, 35526736)
- [Ethanol results in decreased triglyceride homeostasis] which results in increased abundance of Triglycerides, in Plasma (PMID 29317476)
- [Ethanol results in decreased triglyceride homeostasis] which results in increased abundance of Triglycerides, in Liver (PMID 28935932, 28964808, 29317476)
- [Fenofibrate results in increased triglyceride homeostasis] which results in decreased abundance of Triglycerides, in Plasma (PMID 24752549)
- [Folic Acid deficiency results in decreased triglyceride homeostasis] which results in increased abundance of Triglycerides, in Serum (PMID 30153273)
- [Fructose affects triglyceride homeostasis] which results in increased abundance of Triglycerides, in Plasma (PMID 39519554)
- [geraniol affects triglyceride homeostasis] which results in decreased abundance of Triglycerides, in Plasma (PMID 26141755)
- Glucagon analog inhibits the reaction [[[Dietary Fats co-treated with Streptozocin] results in decreased triglyceride homeostasis] which results in increased abundance of Triglycerides], in Plasma (PMID 29988851)
- Glucagon analog inhibits the reaction [[[Dietary Fats co-treated with Streptozocin] results in decreased triglyceride homeostasis] which results in increased abundance of Triglycerides], in Kidney (PMID 29988851)
- Glucagon analog inhibits the reaction [[Dietary Fats results in decreased triglyceride homeostasis] which results in increased abundance of Triglycerides], in Kidney (PMID 29988851)
- [Glyphosate results in decreased triglyceride homeostasis] which results in increased abundance of Triglycerides, in Liver (PMID 31374489)
- [Glyphosate results in decreased triglyceride homeostasis] which results in increased abundance of Triglycerides, in Serum (PMID 31374489)
- [GW 4064 affects triglyceride homeostasis] which results in decreased abundance of Triglycerides, in Blood (PMID 27609522)
- [imeglimin affects triglyceride homeostasis] which results in decreased abundance of Triglycerides, in Liver (PMID 38874179)
- [imidacloprid results in decreased triglyceride homeostasis] which results in increased abundance of Triglycerides, in Serum (PMID 27960282)
- [linalool results in increased triglyceride homeostasis] which results in decreased abundance of Triglycerides, in Plasma (PMID 24752549)
- [[Lipopolysaccharides co-treated with Dietary Fats] results in decreased triglyceride homeostasis] which results in increased abundance of Triglycerides, in Serum (PMID 28624443)
- [malondialdehyde-low density lipoprotein, human results in decreased triglyceride homeostasis] which results in increased abundance of Triglycerides, in RAW 264.7 Cells (PMID 32434321)
- Melatonin inhibits the reaction [[Cisplatin results in decreased triglyceride homeostasis] which results in increased abundance of Triglycerides], in Serum (PMID 35367536)
- [[Methionine deficiency co-treated with Choline deficiency] results in decreased triglyceride homeostasis] which results in increased abundance of Triglycerides, in Liver (PMID 28133511, 30745416)
- [[Methionine deficiency co-treated with Choline deficiency] results in decreased triglyceride homeostasis] which results in increased abundance of Triglycerides, in Serum (PMID 28133511)
- [MIR222 mRNA results in decreased triglyceride homeostasis] which results in increased abundance of Triglycerides, in Blood (PMID 34862716)
- neohesperidin inhibits the reaction [[Dietary Fats affects triglyceride homeostasis] which results in increased abundance of Triglycerides], in Plasma (PMID 28554169)
- neohesperidin inhibits the reaction [[Dietary Fats affects triglyceride homeostasis] which results in increased abundance of Triglycerides], in Liver (PMID 28554169)
- neohesperidin inhibits the reaction [[Dietary Fats affects triglyceride homeostasis] which results in increased abundance of Triglycerides], in Muscle, Skeletal (PMID 28554169)
- nicotinamide-beta-riboside inhibits the reaction [[Ethanol results in decreased triglyceride homeostasis] which results in increased abundance of Triglycerides], in Liver (PMID 29317476)
- N-(oxo-5,6-dihydrophenanthridin-2-yl)-N,N-dimethylacetamide hydrochloride inhibits the reaction [[Ethanol results in decreased triglyceride homeostasis] which results in increased abundance of Triglycerides], in Liver (PMID 29317476)
- N-(oxo-5,6-dihydrophenanthridin-2-yl)-N,N-dimethylacetamide hydrochloride inhibits the reaction [[Ethanol results in decreased triglyceride homeostasis] which results in increased abundance of Triglycerides], in Plasma (PMID 29317476)
- NUS1 protein inhibits the reaction [[[Dietary Fats co-treated with Streptozocin] results in decreased triglyceride homeostasis] which results in increased abundance of Triglycerides], in Liver (PMID 33812996)
- NUS1 protein inhibits the reaction [[[Dietary Fats co-treated with Streptozocin] results in decreased triglyceride homeostasis] which results in increased abundance of Triglycerides], in Plasma (PMID 33812996)
- obeticholic acid inhibits the reaction [[Dietary Fats results in decreased triglyceride homeostasis] which results in increased abundance of Triglycerides], in Liver (PMID 30745416)
- obeticholic acid inhibits the reaction [[Dietary Fats results in decreased triglyceride homeostasis] which results in increased abundance of Triglycerides], in Serum (PMID 30745416)
- obeticholic acid inhibits the reaction [[[Methionine deficiency co-treated with Choline deficiency] results in decreased triglyceride homeostasis] which results in increased abundance of Triglycerides], in Liver (PMID 30745416)
- [Olanzapine results in decreased triglyceride homeostasis] which results in increased abundance of Triglycerides, in Serum (PMID 32652086)
- olaparib inhibits the reaction [[Ethanol results in decreased triglyceride homeostasis] which results in increased abundance of Triglycerides], in Liver (PMID 29317476)
- olaparib inhibits the reaction [[Ethanol results in decreased triglyceride homeostasis] which results in increased abundance of Triglycerides], in Plasma (PMID 29317476)
- [Particulate Matter results in decreased triglyceride homeostasis] which results in increased abundance of Triglycerides, in Plasma (PMID 29176715)
- perfluorooctane sulfonic acid promotes the reaction [[Dietary Fats results in decreased triglyceride homeostasis] which results in increased abundance of Triglycerides], in Liver (PMID 32979393)
- [perfluorooctane sulfonic acid results in decreased triglyceride homeostasis] which results in increased abundance of Triglycerides, in Serum (PMID 32979393)
- perfluorooctanoic acid inhibits the reaction [[Dietary Fats results in decreased triglyceride homeostasis] which results in increased abundance of Triglycerides], in Liver (PMID 30711707)
- [[Permethrin co-treated with Pyridostigmine Bromide co-treated with Corticosterone] results in decreased triglyceride homeostasis] which results in increased abundance of Triglycerides, in Serum (PMID 29751049)
- Plant Extracts inhibits the reaction [[Dietary Fats results in decreased triglyceride homeostasis] which results in increased abundance of Triglycerides], in Plasma (PMID 30713255)
- PPARA gene mutant form inhibits the reaction [[Fenofibrate results in increased triglyceride homeostasis] which results in decreased abundance of Triglycerides], in Plasma (PMID 24752549)
- PPARA gene mutant form inhibits the reaction [[linalool results in increased triglyceride homeostasis] which results in decreased abundance of Triglycerides], in Plasma (PMID 24752549)
- Protein Kinase Inhibitors inhibits the reaction [[Dexamethasone results in decreased triglyceride homeostasis] which results in increased abundance of Triglycerides], in Liver (PMID 31053639)
- Protein Kinase Inhibitors inhibits the reaction [[Dexamethasone results in decreased triglyceride homeostasis] which results in increased abundance of Triglycerides], in Plasma (PMID 31053639)
- pterostilbene inhibits the reaction [[Ethanol results in decreased triglyceride homeostasis] which results in increased abundance of Triglycerides], in Liver (PMID 34405320)
- [Resveratrol results in increased triglyceride homeostasis] which results in decreased abundance of Triglycerides, in Serum (PMID 25761413)
- rucaparib inhibits the reaction [[Ethanol results in decreased triglyceride homeostasis] which results in increased abundance of Triglycerides], in Liver (PMID 29317476)
- rucaparib inhibits the reaction [[Ethanol results in decreased triglyceride homeostasis] which results in increased abundance of Triglycerides], in Plasma (PMID 29317476)
- Ruthenium Red inhibits the reaction [[Olanzapine results in decreased triglyceride homeostasis] which results in increased abundance of Triglycerides], in Serum (PMID 32652086)
- Silymarin inhibits the reaction [[Carbon Tetrachloride results in decreased triglyceride homeostasis] which results in increased abundance of Triglycerides], in Blood (PMID 29250925)
- Silymarin inhibits the reaction [[Dietary Fats results in decreased triglyceride homeostasis] which results in increased abundance of Triglycerides], in Plasma (PMID 30713255)
- [[Sodium Selenite affects the susceptibility to cypermethrin] which results in increased triglyceride homeostasis] which results in decreased abundance of Triglycerides, in Liver (PMID 31659573)
- [Sodium Selenite results in decreased triglyceride homeostasis] which affects the abundance of Triglycerides, in Liver (PMID 31659573)
- SPTLC2 protein promotes the reaction [[Dexamethasone results in decreased triglyceride homeostasis] which results in increased abundance of Triglycerides], in Liver (PMID 31053639)
- SPTLC2 protein promotes the reaction [[Dexamethasone results in decreased triglyceride homeostasis] which results in increased abundance of Triglycerides], in Plasma (PMID 31053639)
- tectorigenin inhibits the reaction [[Dietary Fats results in decreased triglyceride homeostasis] which results in increased abundance of Triglycerides], in Serum (PMID 35390440)
- tectorigenin inhibits the reaction [[Dietary Fats results in decreased triglyceride homeostasis] which results in increased abundance of Triglycerides], in Liver (PMID 35390440)
- thermozymocidin inhibits the reaction [[Dexamethasone results in decreased triglyceride homeostasis] which results in increased abundance of Triglycerides], in Liver (PMID 31053639)
- thermozymocidin inhibits the reaction [[Dexamethasone results in decreased triglyceride homeostasis] which results in increased abundance of Triglycerides], in Plasma (PMID 31053639)
- Thymol inhibits the reaction [[Ethanol affects triglyceride homeostasis] which results in increased abundance of Triglycerides], in Liver, Cell Line (PMID 36535314)
